Organism: Homo sapiens
Source: HPMR, subsubclass

Members (8):
FSHR, LGR4, LGR5, LGR6, LHCGR, RXFP1, RXFP2, TSHR

Category: LGR (glycoprotein hormones, relaxin-like)